# SMPD2 (Sphingomyelin phosphodiesterase 2, O60906), Homo sapiens

Lipid metabolism enzyme curated in SwissLipids (SLP:000000174). Curated reactions: 5.

1. 1-O-hexadecyl-sn-glycero-3-phosphocholine + H2O => 1-O-hexadecyl-sn-glycerol + choline phosphate + H+ (RHEA:36088)
2. 1-O-octadecyl-sn-glycero-3-phosphocholine + H2O => choline phosphate + H+ + 1-O-octadecyl-sn-glycerol (RHEA:39924)
3. H2O + Sphingomyelin => choline phosphate + N-acyl-sphingoid base + H+ (RHEA:45301)
4. H2O + 1-hexadecanoyl-sn-glycero-3-phosphocholine => 1-hexadecanoyl-sn-glycerol + H+ + choline phosphate (RHEA:41120)
5. H2O + sphingosylphosphocholine => choline phosphate + H+ + Sphingoid bases (RHEA:45297)